Uncharacterized ABC transporter ATP-binding protein yadG (yadG, b0127, UniProt P36879)

Organism: Escherichia coli K-12 MG1655
Location: Cytoplasmic
General function: Involved in nucleotide binding
Specific function: Specific function unknown

Gene Ontology:
Function: adenyl nucleotide binding; adenyl ribonucleotide binding; ATP binding; ATPase activity; binding; catalytic activity; hydrolase activity; hydrolase activity, acting on acid anhydrides; hydrolase activity, acting on acid anhydrides, in phosphorus-containing anhydrides; nucleoside binding; nucleoside-triphosphatase activity; nucleotide binding; purine nucleoside binding; pyrophosphatase activity

References:
PMID 9278503, PMID 8202364, PMID 16738553